Reaction: H2O + 5'-D-Valyl-floxuridine <-> D-Valine + 5-Fluorodeoxyuridine (SABIO-RK)

Homo sapiens: alpha-amino-acid esterase (EC 3.1.1.43), BPHL (Q86WA6). Source: Nucleoside ester prodrug substrate specificity of liver carboxylesterase (PMID 16223870).
  H2O + 5'-D-Valyl-floxuridine => D-Valine + 5-Fluorodeoxyuridine; rate law Michaelis-Menten; recombinant; pH 7.4, 37 °C; kcat 11.05 s^-1, kcat/Km(5'-D-Valyl-floxuridine) 3977 M^-1 s^-1, Km(5'-D-Valyl-floxuridine) 0.00278 M, concentration(unknown compound) 0.000103 mg/ml, concentration(5'-D-Valyl-floxuridine) 4e-05 to 0.006 M
Sus scrofa: carboxylesterase (EC 3.1.1.1), Q29550. Source: Nucleoside ester prodrug substrate specificity of liver carboxylesterase (PMID 16223870).
  5'-D-Valyl-floxuridine + H2O => D-Valine + 5-Fluorodeoxyuridine; tissue liver; pH 7.4, 37 °C; kcat/Km(5'-D-Valyl-floxuridine) 25 M^-1 s^-1, Vmax 5e-06 ± 1.667e-07 mol s^-1 g^-1, concentration(unknown compound) 0.044 mg/ml, Km(5'-D-Valyl-floxuridine) 0.00412 ± 0.0002 M, kcat 0.1017 ± 0.001667 s^-1, concentration(5'-D-Valyl-floxuridine) 7.8e-05 to 0.005 M